Organism: Pseudomonas aeruginosa PAO1
Location: Cytoplasmic Membrane
Specific function: transferase activity, transferring phosphorus-containing groups

## Reactions
CTP + a 1,2-diacyl-sn-glycerol 3-phosphate + H+ => a CDP-diacylglycerol + diphosphate
CTP + 2-3-4-Saturated-L-Phosphatidates + Hydrogen ion => diphosphate + CDP-2-3-4-Saturated-Diacylglycerols

## Gene Ontology
Component: membrane
Function: transferase activity, transferring phosphorus-containing groups

Protein: probable phosphatidate cytidylyltransferase (PA2536); also called ynbB